SynGO synapse annotation of Chrnb2
GO-CAM causal activity model. Organism: Mus musculus.
Rationale: This paper investigates the motorneuron-Renshaw cell (MN-RC) synapse, a cholinergic synapse in the spinal cord. Fig.1+2: Sensitivity to DHβE of nicotinic EPSCs in Renshaw cells of various knockout mice are investigated. The most striking changes in DHβE-sensitivity were obtained for mice in which either the β2 or the β4 subunit had been deleted.. Experimental description: -Tissues are of mouse species: "The mice used were either wild type C57BL/6J mice (Janvier), or knockout lines for one of the following nAChR subunits: α7-/-[20], α2-/-[21][22], β2-/-[23], β4-/-[24] or for the membrane anchor of acetylcholinesterase (PRiMA-/- mice, [25])"
Gene products: Chrnb2

Annotated activities:
1. transmitter-gated monoatomic ion channel activity involved in regulation of postsynaptic membrane potential, enabled by Chrnb2 [PMID 23811311]
   occurs in: cholinergic synapse (part of spinal cord) [PMID 23811311]